Caption: Photoperiod pathway for the flowering transition process in Arabidopsis .
Paper: A model comparison study of the flowering time regulatory network in Arabidopsis. Charles CN Wang, et al. BMC Syst Biol. 2014;8:15-15. PMC3938817, F5
Pathway figure: Photoperiod pathway for the flowering transition process in  Arabidopsis
